# ISW1a complex
Organism: Saccharomyces cerevisiae S288C
Source: CYC2008 curated catalogue

Subunits:
- IOC3
- ISW1

Method: Affinity Capture-Western
References: PMID 12482963